Curated chemical-gene interactions, Comparative Toxicogenomics Database
Organism: Mus musculus

The compound results in increased expression of mRNA:
- Apbb1, Aplp1, App, C1ql3, C1qtnf4, Ctsd, Dnajb1, Dnajb4, Fgf1, Gmfb, Hsp90ab1, Hspb1, Hspb8, Hyou1, Ifngr2, Il1b, Il6st, Jak1, Jun, Mapk8ip3, Mmd, Osmr, Otub1, Socs5, Tapbp (PMID 15919760)
- Gsr, Prdx1, Sod2, Txnrd1 (PMID 30502458)
- Nos2, Ptgs2 (PMID 24144632)
- Dusp1 (PMID 23755222)
- Tnf (PMID 15060681)

The compound results in decreased expression of mRNA:
- Crebbp, Cxcl9, Gh, Mt1, Mt2, Ndufa3, Sod1 (PMID 15919760)
- Aifm1, Cat, Parp1 (PMID 30502458)

The compound results in increased expression of protein:
- Ccl3, Cxcl2, Tnf (PMID 12006805)
- Ccl2, Il6 (PMID 22461696)
- Cd69, Il2ra (PMID 24456201)
- Dusp1 (PMID 23755222)
- Ptgs2 (PMID 17709331)

The compound results in increased secretion of protein:
- Hmgb1, Il6 (PMID 19114890)
- Il1b, Tnf (PMID 11766996)

The compound results in decreased expression of protein:
- Dusp1, Nfkbia (PMID 24456201)
- Parp1 (PMID 30502458)

The compound results in increased phosphorylation of protein:
- Mapk14, Rela (PMID 16919916)

The compound results in increased degradation of protein:
- Nfkbia (PMID 16919916)

Interactions in context:
- the compound results in increased phosphorylation of and results in increased activity of AKT1 protein (PMID 23755222)
- [the compound results in increased phosphorylation of and results in increased activity of AKT1 protein] which results in increased phosphorylation of GSK3B protein (PMID 23755222)
- malvidin promotes the reaction [the compound results in increased phosphorylation of and results in increased activity of AKT1 protein] (PMID 23755222)
- malvidin promotes the reaction [[the compound results in increased phosphorylation of and results in increased activity of AKT1 protein] which results in increased phosphorylation of GSK3B protein] (PMID 23755222)
- cobaltiprotoporphyrin inhibits the reaction [the compound results in increased expression of CCL2 protein] (PMID 22461696)
- N-(oxo-5,6-dihydrophenanthridin-2-yl)-N,N-dimethylacetamide hydrochloride inhibits the reaction [the compound results in increased expression of CCL3 protein] (PMID 12006805)
- phenanthridone analog inhibits the reaction [the compound results in increased expression of CCL3 protein] (PMID 12006805)
- N-(oxo-5,6-dihydrophenanthridin-2-yl)-N,N-dimethylacetamide hydrochloride inhibits the reaction [the compound results in increased expression of CXCL2 protein] (PMID 12006805)
- Paraquat promotes the reaction [the compound results in increased expression of CXCL2 protein] (PMID 16919916)
- phenanthridone analog inhibits the reaction [the compound results in increased expression of CXCL2 protein] (PMID 12006805)
- SB 203580 inhibits the reaction [the compound results in increased expression of CXCL2 protein] (PMID 16919916)
- SB 203580 inhibits the reaction [Paraquat promotes the reaction [the compound results in increased expression of CXCL2 protein]] (PMID 16919916)
- malvidin promotes the reaction [the compound results in increased expression of DUSP1 mRNA] (PMID 23755222)
- malvidin promotes the reaction [the compound results in increased expression of DUSP1 protein] (PMID 23755222)
- angelicae sinensis extract inhibits the reaction [the compound affects the localization of and results in increased secretion of HMGB1 protein] (PMID 16424112)
- Enalapril inhibits the reaction [the compound results in increased secretion of HMGB1 protein] (PMID 19114890)
- the compound affects the localization of and results in increased secretion of HMGB1 protein (PMID 16424112)
- the compound results in increased secretion of [IL12A protein binds to IL12B protein] (PMID 24456201)
- N-(oxo-5,6-dihydrophenanthridin-2-yl)-N,N-dimethylacetamide hydrochloride inhibits the reaction [the compound results in increased secretion of IL1B protein] (PMID 11766996)
- cobaltiprotoporphyrin inhibits the reaction [the compound results in increased expression of IL6 protein] (PMID 22461696)
- Enalapril inhibits the reaction [the compound results in increased secretion of IL6 protein] (PMID 19114890)
- Paraquat promotes the reaction [the compound results in increased phosphorylation of MAPK14 protein] (PMID 16919916)
- Paraquat promotes the reaction [the compound affects the localization of [NFKB1 protein binds to RELA protein]] (PMID 16919916)
- SB 203580 inhibits the reaction [Paraquat promotes the reaction [the compound affects the localization of [NFKB1 protein binds to RELA protein]]] (PMID 16919916)
- Enalapril inhibits the reaction [the compound results in increased degradation of and results in increased phosphorylation of NFKBIA protein] (PMID 19114890)
- the compound results in increased degradation of and results in increased phosphorylation of NFKBIA protein (PMID 19114890)
- Paraquat promotes the reaction [the compound results in increased degradation of NFKBIA protein] (PMID 16919916)
- 2,4-dihydroxy-N-(4-hydroxyphenyl)benzamide inhibits the reaction [the compound results in increased expression of NOS2 mRNA] (PMID 24144632)
- 2,4-dihydroxy-N-(4-hydroxyphenyl)benzamide inhibits the reaction [the compound results in increased expression of PTGS2 mRNA] (PMID 24144632)
- fucoidan inhibits the reaction [Nanotubes, Carbon inhibits the reaction [the compound results in increased expression of PTGS2 protein]] (PMID 17709331)
- Nanotubes, Carbon inhibits the reaction [the compound results in increased expression of PTGS2 protein] (PMID 17709331)
- Poloxamer inhibits the reaction [Nanotubes, Carbon inhibits the reaction [the compound results in increased expression of PTGS2 protein]] (PMID 17709331)
- Acetylcysteine inhibits the reaction [the compound affects the localization of and results in increased activity of RELA protein] (PMID 23755222)
- the compound affects the localization of and results in increased phosphorylation of and results in increased activity of RELA protein (PMID 23755222)
- malvidin inhibits the reaction [the compound affects the localization of and results in increased phosphorylation of and results in increased activity of RELA protein] (PMID 23755222)
- Paraquat promotes the reaction [the compound results in increased phosphorylation of RELA protein] (PMID 16919916)
- SB 203580 inhibits the reaction [the compound results in increased activity of RELA protein] (PMID 23755222)
- 2,3,5-trimethyl-6-(12-hydroxy-5,10-dodecadiynyl)-1,4-benzoquinone inhibits the reaction [the compound results in increased secretion of TNF protein] (PMID 15060681)
- 2,3,5-trimethyl-6-(12-hydroxy-5,10-dodecadiynyl)-1,4-benzoquinone promotes the reaction [the compound results in increased expression of TNF mRNA] (PMID 15060681)
- 2,4-dihydroxy-N-(4-hydroxyphenyl)benzamide inhibits the reaction [the compound results in increased expression of TNF mRNA] (PMID 24144632)
- angelicae sinensis extract inhibits the reaction [the compound results in increased secretion of TNF protein] (PMID 16424112)
- cobaltiprotoporphyrin inhibits the reaction [the compound results in increased expression of TNF protein] (PMID 22461696)
- Enalapril inhibits the reaction [the compound results in increased secretion of TNF protein] (PMID 19114890)
- Ibuprofen promotes the reaction [the compound results in increased secretion of TNF protein] (PMID 15060681)
- Indomethacin promotes the reaction [the compound results in increased secretion of TNF protein] (PMID 15060681)
- N-(oxo-5,6-dihydrophenanthridin-2-yl)-N,N-dimethylacetamide hydrochloride inhibits the reaction [the compound results in increased expression of TNF protein] (PMID 12006805)
- N-(oxo-5,6-dihydrophenanthridin-2-yl)-N,N-dimethylacetamide hydrochloride inhibits the reaction [the compound results in increased secretion of TNF protein] (PMID 11766996)
- Paraquat promotes the reaction [the compound results in increased expression of TNF protein] (PMID 16919916)
- Pentoxifylline inhibits the reaction [the compound results in increased expression of TNF mRNA] (PMID 15060681)
- Pentoxifylline inhibits the reaction [the compound results in increased secretion of TNF protein] (PMID 15060681)
- phenanthridone analog inhibits the reaction [the compound results in increased expression of TNF protein] (PMID 12006805)
- SB 203580 inhibits the reaction [the compound results in increased expression of TNF protein] (PMID 16919916)
- SB 203580 inhibits the reaction [Paraquat promotes the reaction [the compound results in increased expression of TNF protein]] (PMID 16919916)

Effects on cell and tissue processes:
- the compound inhibits the reaction [Hydrogen Peroxide results in increased chromosome condensation], in Bone Marrow, Macrophages (PMID 30502458)
- [imidacloprid co-treated with the compound] results in increased leukocyte migration, in Lung (PMID 27265821)
- the compound results in increased mature conventional dendritic cell differentiation, in Bone Marrow, Dendritic Cells, Cells, Cultured (PMID 24456201)
- the compound inhibits the reaction [Hydrogen Peroxide results in increased negative regulation of cell population proliferation], in Bone Marrow, Macrophages (PMID 30502458)
- the compound results in increased negative regulation of cellular respiration, in Bone Marrow, Macrophages (PMID 30502458)
- the compound inhibits the reaction [Hydrogen Peroxide results in increased positive regulation of ATP metabolic process], in Bone Marrow, Macrophages (PMID 30502458)
- the compound inhibits the reaction [[Hydrogen Peroxide results in increased positive regulation of ATP metabolic process] which results in decreased abundance of Adenosine Triphosphate], in Bone Marrow, Macrophages (PMID 30502458)
- the compound results in increased positive regulation of dendritic cell antigen processing and presentation, in Bone Marrow, Dendritic Cells, Cells, Cultured (PMID 24456201)
- [the compound results in increased positive regulation of dendritic cell antigen processing and presentation] which results in increased positive regulation of T cell proliferation, in Bone Marrow, Dendritic Cells, Cells, Cultured (PMID 24456201)
- the compound results in increased positive regulation of dendritic cell cytokine production, in Bone Marrow, Dendritic Cells, Cells, Cultured (PMID 24456201)
- the compound results in increased positive regulation of glycolytic process, in Bone Marrow, Macrophages (PMID 30502458)
- the compound affects positive regulation of MAP kinase activity, in Macrophages, Cell Line (PMID 23755222)
- malvidin inhibits the reaction [the compound affects positive regulation of MAP kinase activity], in Macrophages, Cell Line (PMID 23755222)
- the compound affects positive regulation of mitochondrial depolarization, in Macrophages, Cell Line (PMID 23755222)
- malvidin inhibits the reaction [the compound affects positive regulation of mitochondrial depolarization], in Macrophages, Cell Line (PMID 23755222)
- the compound affects positive regulation of NAD+ ADP-ribosyltransferase activity, in Macrophages, Cell Line (PMID 23755222)
- malvidin inhibits the reaction [the compound affects positive regulation of NAD+ ADP-ribosyltransferase activity], in Macrophages, Cell Line (PMID 23755222)
- the compound inhibits the reaction [Hydrogen Peroxide results in increased positive regulation of NAD metabolic process], in Bone Marrow, Macrophages (PMID 30502458)
- the compound inhibits the reaction [[Hydrogen Peroxide results in increased positive regulation of NAD metabolic process] which results in decreased abundance of NAD], in Bone Marrow, Macrophages (PMID 30502458)
- the compound inhibits the reaction [Hydrogen Peroxide results in increased positive regulation of necrotic cell death], in Bone Marrow, Macrophages (PMID 30502458)
- the compound promotes the reaction [PARP1 gene mutant form inhibits the reaction [Hydrogen Peroxide results in increased positive regulation of necrotic cell death]], in Bone Marrow, Macrophages (PMID 30502458)
- the compound affects positive regulation of NF-kappaB transcription factor activity, in Macrophages, Cell Line (PMID 23755222)
- malvidin inhibits the reaction [the compound affects positive regulation of NF-kappaB transcription factor activity], in Macrophages, Cell Line (PMID 23755222)
- the compound affects positive regulation of NIK/NF-kappaB signaling, in Macrophages, Cell Line (PMID 23755222)
- malvidin inhibits the reaction [the compound affects positive regulation of NIK/NF-kappaB signaling], in Macrophages, Cell Line (PMID 23755222)
- cobaltiprotoporphyrin inhibits the reaction [the compound results in increased positive regulation of nitric oxide biosynthetic process], in Macrophages, Peritoneal, Cells, Cultured (PMID 22461696)
- the compound results in increased positive regulation of nitric oxide biosynthetic process, in Macrophages, Peritoneal, Cells, Cultured (PMID 22461696)
- the compound results in increased positive regulation of nitric oxide biosynthetic process, in Plasma (PMID 11766996)
- the compound results in increased positive regulation of nitric oxide biosynthetic process, in Macrophages, Cell Line, Tumor (PMID 12006805)
- [the compound results in increased positive regulation of nitric oxide biosynthetic process] which results in increased abundance of Nitrogen Oxides, in Plasma (PMID 11766996)
- [the compound results in increased positive regulation of nitric oxide biosynthetic process] which results in increased abundance of Nitrogen Oxides, in Macrophages, Cell Line, Tumor (PMID 12006805)
- N-(oxo-5,6-dihydrophenanthridin-2-yl)-N,N-dimethylacetamide hydrochloride inhibits the reaction [the compound results in increased positive regulation of nitric oxide biosynthetic process], in Plasma (PMID 11766996)
- N-(oxo-5,6-dihydrophenanthridin-2-yl)-N,N-dimethylacetamide hydrochloride inhibits the reaction [the compound results in increased positive regulation of nitric oxide biosynthetic process], in Macrophages, Cell Line, Tumor (PMID 12006805)
- N-(oxo-5,6-dihydrophenanthridin-2-yl)-N,N-dimethylacetamide hydrochloride inhibits the reaction [[the compound results in increased positive regulation of nitric oxide biosynthetic process] which results in increased abundance of Nitrogen Oxides], in Plasma (PMID 11766996)
- N-(oxo-5,6-dihydrophenanthridin-2-yl)-N,N-dimethylacetamide hydrochloride inhibits the reaction [[the compound results in increased positive regulation of nitric oxide biosynthetic process] which results in increased abundance of Nitrogen Oxides], in Macrophages, Cell Line, Tumor (PMID 12006805)
- phenanthridone analog inhibits the reaction [the compound results in increased positive regulation of nitric oxide biosynthetic process], in Macrophages, Cell Line, Tumor (PMID 12006805)
- phenanthridone analog inhibits the reaction [[the compound results in increased positive regulation of nitric oxide biosynthetic process] which results in increased abundance of Nitrogen Oxides], in Macrophages, Cell Line, Tumor (PMID 12006805)
- the compound affects positive regulation of reactive oxygen species biosynthetic process, in Macrophages, Cell Line (PMID 23755222)
- malvidin inhibits the reaction [the compound affects positive regulation of reactive oxygen species biosynthetic process], in Macrophages, Cell Line (PMID 23755222)
- the compound inhibits the reaction [Hydrogen Peroxide results in increased protein poly-ADP-ribosylation], in Bone Marrow, Macrophages (PMID 30502458)
- the compound results in increased proton motive force-driven mitochondrial ATP synthesis, in Bone Marrow, Macrophages (PMID 30502458)

Compound: endotoxin, Escherichia coli (MeSH C044101)
